Curated chemical-gene interactions, Comparative Toxicogenomics Database
Organism: Homo sapiens

The compound results in decreased activity of protein:
- CDK1, CDK2 (PMID 17599054)

The compound results in increased expression of protein:
- CDKN1B (PMID 17599054)

The compound results in decreased phosphorylation of protein:
- RB1 (PMID 17599054)

The compound results in decreased expression of protein:
- TYMS (PMID 17599054)

Compound: NU2058 (MeSH C466913)
